MNXR166550: isoleucine N-monooxygenase

Reaction: 2 reduced [NADPH--hemoprotein reductase] + L-isoleucine + 2 O2 = 2 oxidized [NADPH--hemoprotein reductase] + CO2 + (1E,2S)-2-methylbutanal oxime + 3 H2O
Not balanced or not checked.
Compounds:
- reduced [NADPH--hemoprotein reductase] (MNXM1090405; rheaG:11964)
- L-isoleucine (MNXM728337; chebi:58045), C6H13NO2, charge 0, SMILES CC[C@H](C)[C@H]([NH3+])C(=O)[O-]
- O2 (MNXM735438; chebi:15379), O2, charge 0, SMILES O=O
- oxidized [NADPH--hemoprotein reductase] (MNXM1090406; rheaG:11965)
- CO2 (MNXM13; chebi:16526), CO2, charge 0, SMILES O=C=O
- (1E,2S)-2-methylbutanal oxime (MNXM730034; chebi:134628), C5H11NO, charge 0, SMILES CC[C@H](C)/C=N/O
- H2O (WATER; mnx:WATER), H2O, charge 0, SMILES [H]O[H]
EC numbers: 1.14.14.39 (isoleucine N-monooxygenase)

The same reaction in each source database:
- Rhea 28602: L-isoleucine + 2 reduced [NADPH--hemoprotein reductase] + 2 O2 = (1E,2S)-2-methylbutanal oxime + 2 oxidized [NADPH--hemoprotein reductase] + CO2 + 3 H2O + 2 H(+)
